Organism: Clostridium beijerinckii (strain ATCC 51743 / NCIMB 8052) (Clostridium acetobutylicum)

Member: Glycerol-3-phosphate dehydrogenase [NAD(P)+], gene gpsA (Cbei_1135), UniProt A6LSI7, EC 1.1.1.94
  dihydroxyacetone phosphate + NADH + H(+) => sn-glycerol 3-phosphate + NAD(+) [RHEA:11092]
  dihydroxyacetone phosphate + NADPH + H(+) => sn-glycerol 3-phosphate + NADP(+) [RHEA:11096]
  Location: Cytoplasm
  Evidence for the pathway: by sequence model

Pathway: glycerophospholipid metabolism (membrane lipid metabolism) in Clostridium beijerinckii (strain ATCC 51743 / NCIMB 8052) (Clostridium acetobutylicum).
